OptFlux repository model iCY1106: Metabolism of terpenoids and polyketides:Limonene and pinene degradation
Organism: an organism that the file does not name
8 reactions and 5 genes.

1. Oxidoreductases, EC 1.14.-.-
   2 H+ + oxygen + alpha-Pinene + 2 Electron <=> H2O + Pinocarveol  (mitochondrion)
   Genes: MA-055-93

2. Oxidoreductases, EC 1.14.-.-
   2 H+ + oxygen + alpha-Pinene + 2 Electron <=> H2O + Pinocarveol  (cytoplasm)
   Genes: MA-213-430

3. Oxidoreductases, EC 1.14.13.-
   NADH + H+ + oxygen + alpha-Pinene => nad+ + H2O + alpha-Pinene-oxide  (mitochondrion)
   Genes: MA-334-200

4. Oxidoreductases, EC 1.2.1.-
   H2O + nad+ + (Z)-2-Methyl-5-isopropylhexa-2,5-dienal => H+ + NADH + cis-2-Methyl-5-isopropylhexa-2,5-dienoic acid  (cytoplasm)
   Genes: MA-115-3

5. Oxidoreductases, EC 1.2.1.-
   H2O + nad+ + Geranial <=> 2 H+ + NADH + Geranic acid  (cytoplasm)
   Genes: MA-115-3

6. Oxidoreductases, EC 1.2.1.-
   H2O + nad+ + (R)-(+)-Citronellal => H+ + NADH + Citronellate  (cytoplasm)
   Genes: MA-115-3

7. Oxidoreductases, EC 1.2.1.-
   H2O + nad+ + (S)-(-)-Citronellal => H+ + NADH + Citronellate  (cytoplasm)
   Genes: MA-115-3

8. Oxidoreductases, EC 2.3.1.-
   CoA + 2,6-Dimethyl-5-methylene-3-oxo-heptanoyl-CoA <=> propionyl-coa + 3-Isopropylbut-3-enoyl-CoA  (cytoplasm)
   Genes: MA-189-464

Genes: MA-055-93, MA-213-430, MA-334-200, MA-115-3, MA-189-464